ginsenoside degradation III (MetaCyc pathway)

2 reactions in ModelSEED biochemistry, ordered through shared intermediates.

1. H2O + 20(S)-ginsenoside Rg3 <=> beta-D-Glucose + ginsenoside Rh2
  RXN-11142.c, rxn21431; EC 2.3.1.-; dG'0 -3.1 +/- 0.5 kcal/mol (eQuilibrator)
2. H2O + 20(S)-ginsenoside Rg3 => D-Glucose + ginsenoside Rh2
  unnamed reaction, rxn48498; dG'0 -3.2 +/- 0.4 kcal/mol (eQuilibrator)

Classes: Terpenoid Degradation; Secondary Metabolite Degradation; Degradation/Utilization/Assimilation